12-O-tetradecanoylphorbol-1,3-acetate
Homo sapiens, Comparative Toxicogenomics Database, MeSH C554292

Interactions in context:
- [[9,10-Dimethyl-1,2-benzanthracene co-treated with 12-O-tetradecanoylphorbol-1,3-acetate] results in increased activity of TRP53 protein] inhibits the reaction [SP1 protein binds to SOD2 promoter] (PMID 22009531)
- [[[9,10-Dimethyl-1,2-benzanthracene co-treated with 12-O-tetradecanoylphorbol-1,3-acetate] results in increased activity of TRP53 protein] inhibits the reaction [SP1 protein binds to SOD2 promoter]] which results in decreased expression of SOD2 mRNA (PMID 22009531, 22009531)
